EC 2.5.1.11: trans-octaprenyltranstransferase (BRENDA)
Class: Transferases > Transferring alkyl or aryl groups, other than methyl groups > Transferring alkyl or aryl groups, other than methyl groups (only sub-subclass identified to date)
transferred to EC 2.5.1.84 and EC 2.5.1.85